Organism: Homo sapiens
Source: Surfaceome, subclasses

Members (33):
- ADGRA1, ADGRA2, ADGRA3, ADGRB1, ADGRB2, ADGRB3, ADGRD1, ADGRD2, ADGRE1, ADGRE2, ADGRE3, ADGRE4P, ADGRE5, ADGRF1, ADGRF2P, ADGRF3, ADGRF4, ADGRF5, ADGRG1, ADGRG2, ADGRG3, ADGRG4, ADGRG5, ADGRG6, ADGRG7, ADGRL1, ADGRL2, ADGRL3, ADGRL4, ADGRV1, CELSR1, CELSR2, CELSR3

Category: Adhesion;GPCR